MNXR116582: reaction in the MetaNetX namespace

Reaction: (2R)-2-(glutathion-S-yl)-3-hydroxy-1-(4-hydroxy-3-methoxyphenyl)propan-1-one (MNXM114563) + guaiacol (MNXM731226) = glutathione (MNXM490899) + (2R)-3-hydroxy-1-(4-hydroxy-3-methoxyphenyl)-2-(2-methoxyphenoxy)propan-1-one (MNXM7910)
Mass and charge balanced.
Compounds:
- (2R)-2-(glutathion-S-yl)-3-hydroxy-1-(4-hydroxy-3-methoxyphenyl)propan-1-one (MNXM114563; metacycM:CPD-11880), C20H26N3O10S, charge -1, SMILES COC1=C(O)C=CC(C(=O)[C@@H](CO)SC[C@H](NC(=O)CC[C@H]([NH3+])C(=O)[O-])C(=O)NCC(=O)[O-])=C1
- guaiacol (MNXM731226; chebi:28591), C7H8O2, charge 0, SMILES COC1=CC=CC=C1O
- glutathione (MNXM490899; chebi:57925), C10H16N3O6S, charge -1, SMILES [NH3+][C@@H](CCC(=O)N[C@@H](CS)C(=O)NCC(=O)[O-])C(=O)[O-]
- (2R)-3-hydroxy-1-(4-hydroxy-3-methoxyphenyl)-2-(2-methoxyphenoxy)propan-1-one (MNXM7910; metacycM:CPD-11872), C17H18O6, charge 0, SMILES COC1=C(O)C=CC(C(=O)[C@@H](CO)OC2=C(OC)C=CC=C2)=C1

The same reaction in each source database:
- MetaCyc RXN-10903: (2R)-3-hydroxy-1-(4-hydroxy-3-methoxyphenyl)-2-(2-methoxyphenoxy)propan-1-one + glutathione => (2R)-2-(glutathion-S-yl)-3-hydroxy-1-(4-hydroxy-3-methoxyphenyl)propan-1-one + guaiacol
